NCOA2: innate immunity interactions
Curated in InnateDB. Organism: Homo sapiens.

Complex of 3 interactors (physical association; KLRC3 dna). chromatin immunoprecipitation assay, epithelial cell, osteosarcoma cell line, PMID 19744542
NCOA2 interacts with MMP13 (physical association; MMP13 dna). chromatin immunoprecipitation assays, epithelial cell, osteosarcoma cell line, PMID 11689447